mnx1 (ZFIN:ZDB-GENE-040409-1)
GO-CAM causal activity model. Organism: Danio rerio.

Annotated activities:
- mnx1 has DNA-binding transcription factor activity [sequence similarity: PMID 15063174]
- mnx1 acts causally upstream of or within spinal cord motor neuron cell fate specification [genetic interaction: PMID 23122226]
- mnx1 acts causally upstream of or within endocrine pancreas development [genetic interaction: PMID 22034951]
- mnx1 acts causally upstream of or within type B pancreatic cell differentiation [mutant phenotype: PMID 21989909]